References for The Pore-supported Lipid Membrane (PsLM) Family (TC 1.D.128)
============================================================

Phung, T., Y. Zhang, J. Dunlop, and J. Dalziel. (2011). Bilayer lipid membranes supported on Teflon filters: a functional environment for ion channels. Biosens Bioelectron 26: 3127-3135.
Sun, Y., X. Zang, Y. Sun, L. Wang, and Z. Gao. (2020). Lipid membranes supported by planar porous substrates. Chem Phys Lipids 228: 104893.
Zhang, Y., T. Phung, J. Dunlop, and J. Dalziel. (2012). hERG ion channel pharmacology: cell membrane liposomes in porous-supported lipid bilayers compared with whole-cell patch-clamping. Eur Biophys. J. 41: 949-958.